ENO1 (enolase 1)
Homo sapiens, CollecTRI

Content: signed transcription factor to target gene interactions collected from curated and text-mined resources

Activated targets (1):
- CCND1 (cyclin D1): ExTRI, NTNU curated; PMID 15805119

Repressed targets (2):
- MYC (MYC proto-oncogene, bHLH transcription factor): ExTRI, GOA, NTNU curated, SIGNOR, TRRUST; PMID 10082554, 10403782, 10528225, 10681589, 10802057, 11134351, 14506152, 17595061, 18070418, 18490439, 19846662, 2005901 and 7 more
- PTGS2 (prostaglandin-endoperoxide synthase 2): ExTRI, NTNU curated, TRRUST; PMID 19846662, 23421821

Targets with no sign in the literature, counted as activated by default (16):
- BCL2L1 (BCL2 like 1): ExTRI; PMID 11973636
- CASP3 (caspase 3): ExTRI; PMID 11973636
- CXCL2 (C-X-C motif chemokine ligand 2): ExTRI; PMID 12700240
- ENO2 (enolase 2): ExTRI; PMID 7502579
- ERBB2 (erb-b2 receptor tyrosine kinase 2): ExTRI; PMID 23421821
- FOXN1 (forkhead box N1): ExTRI; PMID 7641187
- HSD3B2 (hydroxy-delta-5-steroid dehydrogenase, 3 beta- and steroid delta-isomerase 2): ExTRI, TRRUST; PMID 15642786
- HSPA4 (heat shock protein family A (Hsp70) member 4): ExTRI; PMID 15794924
- IL6 (interleukin 6): ExTRI; PMID 10375612
- JUN (Jun proto-oncogene, AP-1 transcription factor subunit): ExTRI; PMID 15794924
- LCT (lactase): ExTRI; PMID 15794924
- MAP2K5 (mitogen-activated protein kinase kinase 5): ExTRI; PMID 15805119
- MBL2 (mannose binding lectin 2): ExTRI; PMID 11318533
- MYCN (MYCN proto-oncogene, bHLH transcription factor): TRRUST; PMID 15382088
- PGK1 (phosphoglycerate kinase 1): ExTRI; PMID 15794924
- TH (tyrosine hydroxylase): ExTRI; PMID 20043814
